Migrasome signaling involved in organ morphogenesis via cxcl12a, cxcr4b, tspan4a, tspan7 (D. rerio)
Organism: Danio rerio
Type: Gene Ontology causal activity model

Activities in causal order:
1. activity of tspan6 [mutant phenotype: PMID 31371827]
   is causally upstream of, positive effect (+) step 3 (organelle assembly) [mutant phenotype: PMID 31371827]; step 2 (cxcl12a chemoattractant activity) [mutant phenotype: PMID 31371827]

2. chemoattractant activity, enabled by cxcl12a [mutant phenotype: PMID 31371827]
   occurs in: migrasome (part of shield) [PMID 31371827]
   directly positively regulates (+) step 6 (cxcr4b G protein-coupled chemoattractant receptor activity) [direct assay: PMID 31371827]

3. organelle assembly
   results in assembly of: migrasome [PMID 31371827]

4. activity of tspan4a [mutant phenotype: PMID 31371827]
   is causally upstream of or within, positive effect (+) step 7 (organelle assembly) [mutant phenotype: PMID 31371827]
   is causally upstream of, positive effect (+) step 5 (cxcl12a chemoattractant activity) [mutant phenotype: PMID 31371827]

5. chemoattractant activity, enabled by cxcl12a [mutant phenotype: PMID 31371827]
   occurs in: migrasome (part of shield) [PMID 31371827]
   directly positively regulates (+) step 6 (cxcr4b G protein-coupled chemoattractant receptor activity) [direct assay: PMID 31371827]

6. G protein-coupled chemoattractant receptor activity, enabled by cxcr4b [mutant phenotype: PMID 15081362, PMID 15340012]
   occurs in: forerunner cell group [PMID 31371827]
   part of: localization of cell (part of Kupffer's vesicle development; transports or maintains localisation of forerunner cell group) [PMID 31371827]

7. organelle assembly
   results in assembly of: migrasome [PMID 31371827]
   is causally upstream of step 8 (organelle localization) [mutant phenotype: PMID 31371827]

8. organelle localization
   ends in: shield [PMID 31371827]
   transports or maintains localisation of: migrasome [PMID 31371827]

9. Kupffer's vesicle development
   is causally upstream of, positive effect (+) determination of left/right symmetry [mutant phenotype: PMID 31371827]
Other statements:
- determination of digestive tract left/right asymmetry (part of determination of left/right symmetry) [mutant phenotype: PMID 31371827]
- determination of heart left/right asymmetry (part of determination of left/right symmetry) [mutant phenotype: PMID 31371827]
- determination of intestine left/right asymmetry (part of determination of left/right symmetry) [mutant phenotype: PMID 31371827]
- determination of liver left/right asymmetry (part of determination of left/right symmetry) [mutant phenotype: PMID 31371827]
- determination of pancreatic left/right asymmetry (part of determination of left/right symmetry) [mutant phenotype: PMID 31371827]

Gene products: cxcl12a, cxcr4b, tspan4a, tspan6